Curated chemical-gene interactions, Comparative Toxicogenomics Database
Organism: Gallus gallus

The compound results in increased expression of mRNA:
- AREG, CYP1A2, CYP1A4, FABP3, KRT20, MGP, PAH, RGN, TGM2 (PMID 26854739)
- ALAS1, BPIFB3, CNOT1, HMGCL, MELTF, NANS, SPINK5, TMEM183A (PMID 21786751)
- AHR, CASP3, CASP9 (PMID 15536054)
- CYP1A1, CYP1A5 (PMID 10036222)
- AHRR (PMID 21047992)
- GSTT1 (PMID 11272835)
- NPPB (PMID 24658325)
- TIPARP (PMID 20876576)

The compound results in decreased expression of mRNA:
- CYP24A1, FGF19, FRZB, IAPP, KLHDC8B, PODXL, THRSP (PMID 26854739)
- ALPL, SPP1 (PMID 11018766)
- ALB (PMID 11272835)
- CYP3A7 (PMID 19167519)
- PCK1 (PMID 20876576)
- VEGFA (PMID 14565620)

The compound affects the expression of mRNA:
- AHR, ARNT, CYP1A1, CYP1B1 (PMID 26043675)
- CYP19A1, HSD3B2, STAR (PMID 24398026)

The compound results in decreased expression of protein:
- ALB (PMID 11272835)
- SIRT1 (PMID 20876576)
- VEGFA (PMID 14565620)

The compound results in increased expression of protein:
- CYP1A1, CYP1A5 (PMID 10036222)
- TIPARP (PMID 28536482)

The compound results in increased activity of protein:
- AHR (PMID 11048681)
- CYP1A1 (PMID 15178488)

The compound results in decreased activity of protein:
- ALPL (PMID 11018766)

Interactions in context:
- perfluorooctane sulfonic acid promotes the reaction [the compound results in decreased expression of ACTB mRNA] (PMID 19167519)
- perfluorooctanoic acid promotes the reaction [the compound results in decreased expression of ACTB mRNA] (PMID 19167519)
- AHR mRNA affects the reaction [the compound results in increased expression of TIPARP mRNA] (PMID 20876576)
- AHR mRNA affects the susceptibility to the compound (PMID 20876576)
- AHR protein binds to the compound (PMID 16606854)
- AHR protein promotes the reaction [the compound results in increased expression of CYP1A1 mRNA] (PMID 21047992)
- AHRR protein inhibits the reaction [AHR protein promotes the reaction [the compound results in increased expression of CYP1A1 mRNA]] (PMID 21047992)
- AHRR protein inhibits the reaction [[[the compound results in increased activity of AHR protein] co-treated with [Estradiol results in increased activity of ESR1 protein]] results in increased expression of CYP1A1 mRNA] (PMID 21047992)
- AHRR protein inhibits the reaction [[the compound results in increased activity of AHR protein] which results in increased expression of CYP1A1 mRNA] (PMID 21047992)
- Resveratrol inhibits the reaction [the compound results in increased expression of AHR mRNA] (PMID 15536054)
- the compound affects the reaction [LHB protein affects the expression of AHR mRNA] (PMID 26043675)
- [the compound co-treated with ARNT2 protein co-treated with AHR protein] results in increased expression of CYP1A5 mRNA (PMID 21134488)
- the compound promotes the reaction [AHR protein binds to ARNT2 protein] (PMID 21134488)
- the compound promotes the reaction [AHR protein binds to ARNT protein] (PMID 21134488)
- the compound promotes the reaction [AHR protein binds to TIPARP promoter] (PMID 20876576)
- the compound results in increased activity of [AHR protein binds to ARNT2 protein] (PMID 21134488)
- the compound results in increased activity of [AHR protein binds to ARNT protein] (PMID 11294989, 21134488)
- [[the compound results in increased activity of AHR protein] co-treated with [Estradiol results in increased activity of ESR1 protein]] results in increased expression of CYP1A1 mRNA (PMID 21047992)
- [the compound results in increased activity of AHR protein] which results in increased expression of CYP1A1 mRNA (PMID 21047992)
- AHR1 protein promotes the reaction [the compound results in increased expression of CYP1A5 mRNA] (PMID 18948129)
- the compound promotes the reaction [[AHR1 protein binds to ARNT protein] which binds to CYP1A5 promoter] (PMID 18948129)
- AHR2 protein promotes the reaction [the compound results in increased expression of CYP1A5 mRNA] (PMID 18948129)
- AHRR protein inhibits the reaction [the compound results in increased expression of CYP1A1 mRNA] (PMID 21047992)
- Resveratrol inhibits the reaction [the compound results in decreased expression of ALPL mRNA] (PMID 11018766)
- the compound affects the reaction [LHB protein affects the expression of ARNT mRNA] (PMID 26043675)
- [the compound co-treated with ARNT2 protein] results in increased expression of CYP1A5 mRNA (PMID 21134488)
- Resveratrol inhibits the reaction [the compound results in increased expression of CASP3 mRNA] (PMID 15536054)
- Resveratrol inhibits the reaction [the compound results in increased expression of CASP9 mRNA] (PMID 15536054)
- the compound affects the reaction [LHB protein results in increased expression of CYP19A1 mRNA] (PMID 24398026)
- 3,4,5,3',4'-pentachlorobiphenyl promotes the reaction [the compound results in increased expression of CYP1A1 mRNA] (PMID 17089722)
- Niacinamide inhibits the reaction [the compound results in increased expression of CYP1A1 mRNA] (PMID 20876576)
- Niacinamide inhibits the reaction [the compound results in increased expression of CYP1A1 protein] (PMID 20876576)
- Resveratrol inhibits the reaction [the compound results in increased expression of CYP1A1 mRNA] (PMID 15536054)
- the compound affects the reaction [LHB protein affects the expression of CYP1A1 mRNA] (PMID 26043675)
- the compound promotes the reaction [CYP1A1 protein affects the metabolism of Arachidonic Acid] (PMID 16714371)
- Niacinamide inhibits the reaction [the compound results in increased expression of CYP1A5 mRNA] (PMID 20876576)
- Niacinamide inhibits the reaction [the compound results in increased expression of CYP1A5 protein] (PMID 20876576)
- the compound affects the reaction [LHB protein affects the expression of CYP1B1 mRNA] (PMID 26043675)
- perfluorooctane sulfonic acid inhibits the reaction [the compound results in decreased expression of CYP3A7 mRNA] (PMID 19167519)
- perfluorooctanoic acid inhibits the reaction [the compound results in decreased expression of CYP3A7 mRNA] (PMID 19167519)
- [the compound co-treated with perfluorooctane sulfonic acid] results in increased expression of CYP4V2 mRNA (PMID 19167519)
- [the compound co-treated with perfluorooctanoic acid] results in increased expression of CYP4V2 mRNA (PMID 19167519)
- the compound inhibits the reaction [Oxygen deficiency results in increased expression of HIF1A mRNA] (PMID 14991911)
- the compound affects the reaction [LHB protein results in increased expression of HSD3B2 mRNA] (PMID 24398026)
- the compound affects the reaction [LHB protein results in increased expression of STAR mRNA] (PMID 24398026)
- N-(2-cyclohexyloxy-4-nitrophenyl)methanesulfonamide inhibits the reaction [the compound results in increased expression of NPPB mRNA] (PMID 24658325)
- the compound results in increased expression of and results in increased activity of PARP1 protein (PMID 28536482)
- benzyloxycarbonylleucyl-leucyl-leucine aldehyde inhibits the reaction [the compound results in decreased expression of PPARGC1A protein] (PMID 20876576)
- Cycloheximide inhibits the reaction [the compound results in decreased expression of PPARGC1A protein] (PMID 20876576)
- Niacinamide inhibits the reaction [the compound results in increased acetylation of and results in decreased expression of PPARGC1A protein] (PMID 20876576)
- the compound results in increased acetylation of and results in decreased expression of PPARGC1A protein (PMID 20876576)
- Resveratrol inhibits the reaction [the compound results in decreased expression of SPP1 mRNA] (PMID 11018766)
- Niacinamide inhibits the reaction [the compound results in increased expression of TIPARP mRNA] (PMID 20876576)
- the compound inhibits the reaction [Oxygen deficiency results in increased expression of VEGFA mRNA] (PMID 14991911)

Effects on cell and tissue processes:
- Niacinamide inhibits the reaction [the compound results in increased cellular senescence], in Embryo, Nonmammalian, Thymus Gland, Epithelial Cells (PMID 28536482)
- N-(oxo-5,6-dihydrophenanthridin-2-yl)-N,N-dimethylacetamide hydrochloride inhibits the reaction [the compound results in increased cellular senescence], in Embryo, Nonmammalian, Thymus Gland, Epithelial Cells (PMID 28536482)
- SIRT6 protein inhibits the reaction [the compound results in increased cellular senescence], in Embryo, Nonmammalian, Thymus Gland, Epithelial Cells (PMID 28536482)
- the compound results in increased cellular senescence, in Embryo, Nonmammalian, Thymus Gland, Epithelial Cells (PMID 28536482)
- Niacinamide inhibits the reaction [[the compound results in increased expression of and results in increased activity of SIRT6 protein] which results in increased histone H3-K56 acetylation], in Embryo, Nonmammalian, Liver (PMID 28536482)
- Niacinamide inhibits the reaction [[the compound results in increased expression of and results in increased activity of SIRT6 protein] which results in increased histone H3-K56 acetylation], in Embryo, Nonmammalian, Thymus Gland (PMID 28536482)
- Niacinamide inhibits the reaction [the compound results in increased histone H3-K56 acetylation], in Embryo, Nonmammalian, Liver (PMID 28536482)
- Niacinamide inhibits the reaction [the compound results in increased histone H3-K56 acetylation], in Embryo, Nonmammalian, Thymus Gland (PMID 28536482)
- [the compound results in increased expression of and results in increased activity of SIRT6 protein] which results in increased histone H3-K56 acetylation, in Embryo, Nonmammalian, Liver (PMID 28536482)
- [the compound results in increased expression of and results in increased activity of SIRT6 protein] which results in increased histone H3-K56 acetylation, in Embryo, Nonmammalian, Thymus Gland (PMID 28536482)
- the compound results in increased histone H3-K56 acetylation, in Embryo, Nonmammalian, Liver (PMID 28536482)
- the compound results in increased histone H3-K56 acetylation, in Embryo, Nonmammalian, Thymus Gland (PMID 28536482)
- Niacinamide inhibits the reaction [[the compound results in increased expression of and results in increased activity of SIRT6 protein] which results in increased histone H3-K9 acetylation], in Embryo, Nonmammalian, Liver (PMID 28536482)
- Niacinamide inhibits the reaction [[the compound results in increased expression of and results in increased activity of SIRT6 protein] which results in increased histone H3-K9 acetylation], in Embryo, Nonmammalian, Thymus Gland (PMID 28536482)
- Niacinamide inhibits the reaction [the compound results in increased histone H3-K9 acetylation], in Embryo, Nonmammalian, Liver (PMID 28536482)
- Niacinamide inhibits the reaction [the compound results in increased histone H3-K9 acetylation], in Embryo, Nonmammalian, Thymus Gland (PMID 28536482)
- [the compound results in increased expression of and results in increased activity of SIRT6 protein] which results in increased histone H3-K9 acetylation, in Embryo, Nonmammalian, Liver (PMID 28536482)
- [the compound results in increased expression of and results in increased activity of SIRT6 protein] which results in increased histone H3-K9 acetylation, in Embryo, Nonmammalian, Thymus Gland (PMID 28536482)
- the compound results in increased histone H3-K9 acetylation, in Embryo, Nonmammalian, Liver (PMID 28536482)
- the compound results in increased histone H3-K9 acetylation, in Embryo, Nonmammalian, Thymus Gland (PMID 28536482)
- the compound inhibits the reaction [OVAL protein results in increased immunoglobulin production] (PMID 24051191)
- Niacinamide inhibits the reaction [the compound results in increased lipid droplet formation], in Embryo, Nonmammalian, Liver (PMID 28536482)
- N-(oxo-5,6-dihydrophenanthridin-2-yl)-N,N-dimethylacetamide hydrochloride inhibits the reaction [the compound results in increased lipid droplet formation], in Embryo, Nonmammalian, Liver (PMID 28536482)
- SIRT6 protein inhibits the reaction [the compound results in increased lipid droplet formation], in Embryo, Nonmammalian, Liver (PMID 28536482)
- the compound results in increased lipid droplet formation, in Embryo, Nonmammalian, Liver (PMID 28536482)
- Niacinamide inhibits the reaction [the compound results in decreased NAD biosynthetic process], in Embryo, Nonmammalian, Thymus Gland (PMID 28536482)
- nicotinamide-beta-riboside inhibits the reaction [the compound results in decreased NAD biosynthetic process], in Embryo, Nonmammalian, Thymus Gland (PMID 28536482)
- nicotinamide-beta-riboside inhibits the reaction [the compound results in decreased NAD biosynthetic process], in Embryo, Nonmammalian, Liver (PMID 28536482)
- N-(oxo-5,6-dihydrophenanthridin-2-yl)-N,N-dimethylacetamide hydrochloride inhibits the reaction [the compound results in decreased NAD biosynthetic process], in Embryo, Nonmammalian, Thymus Gland (PMID 28536482)
- N-(oxo-5,6-dihydrophenanthridin-2-yl)-N,N-dimethylacetamide hydrochloride inhibits the reaction [the compound results in decreased NAD biosynthetic process], in Embryo, Nonmammalian, Liver (PMID 28536482)
- the compound results in decreased NAD biosynthetic process, in Embryo, Nonmammalian, Thymus Gland (PMID 28536482)
- the compound results in decreased NAD biosynthetic process, in Embryo, Nonmammalian, Liver (PMID 28536482)
- [the compound results in increased activity of PARP1 protein] which results in decreased NAD biosynthetic process, in Embryo, Nonmammalian, Thymus Gland (PMID 28536482)
- [the compound results in increased activity of PARP1 protein] which results in decreased NAD biosynthetic process, in Embryo, Nonmammalian, Liver (PMID 28536482)
- N-(oxo-5,6-dihydrophenanthridin-2-yl)-N,N-dimethylacetamide hydrochloride inhibits the reaction [the compound results in increased protein poly-ADP-ribosylation], in Embryo, Nonmammalian, Liver (PMID 28536482)
- N-(oxo-5,6-dihydrophenanthridin-2-yl)-N,N-dimethylacetamide hydrochloride inhibits the reaction [the compound results in increased protein poly-ADP-ribosylation], in Embryo, Nonmammalian, Thymus Gland (PMID 28536482)
- [the compound results in increased activity of PARP1 protein] which results in increased protein poly-ADP-ribosylation, in Embryo, Nonmammalian, Thymus Gland (PMID 28536482)
- [the compound results in increased expression of and results in increased activity of PARP1 protein] which results in increased protein poly-ADP-ribosylation, in Embryo, Nonmammalian, Liver (PMID 28536482)
- the compound results in increased protein poly-ADP-ribosylation, in Embryo, Nonmammalian, Liver (PMID 28536482)
- the compound results in increased protein poly-ADP-ribosylation, in Embryo, Nonmammalian, Thymus Gland (PMID 28536482)
- Niacinamide inhibits the reaction [the compound results in decreased thymus development], in Embryo, Nonmammalian, Thymus Gland (PMID 28536482)
- nicotinamide-beta-riboside inhibits the reaction [the compound results in decreased thymus development], in Embryo, Nonmammalian, Thymus Gland (PMID 28536482)
- N-(oxo-5,6-dihydrophenanthridin-2-yl)-N,N-dimethylacetamide hydrochloride inhibits the reaction [the compound results in decreased thymus development], in Embryo, Nonmammalian, Thymus Gland (PMID 28536482)
- the compound results in decreased thymus development, in Embryo, Nonmammalian, Thymus Gland (PMID 28536482)
- Niacinamide inhibits the reaction [the compound results in increased triglyceride biosynthetic process], in Embryo, Nonmammalian, Liver (PMID 28536482)
- the compound results in increased triglyceride biosynthetic process, in Embryo, Nonmammalian, Liver (PMID 28536482)

Compound: Tetrachlorodibenzodioxin (MeSH D013749)
